MNXR194012: reaction in the MetaNetX namespace

Reaction: PMF (MNXM01) [side 1] + alpha-D-Abe-(1->3)-alpha-L-Rha2OAc-(1->2)-alpha-D-Man-(1->2)-alpha-D-Man-(1->3)-alpha-D-Gal-di-trans,octa-cis-undecaprenyl diphosphate (MNXM1128794) [side 2] = PMF (MNXM01) [side 2] + alpha-D-Abe-(1->3)-alpha-L-Rha2OAc-(1->2)-alpha-D-Man-(1->2)-alpha-D-Man-(1->3)-alpha-D-Gal-di-trans,octa-cis-undecaprenyl diphosphate (MNXM1128794) [side 1]
Mass and charge balanced. Transport between compartments.
EC numbers: 7.5.99.a

The same reaction in each source database:
- MetaCyc TRANS-RXN-432: alpha-Abe-(1->3)-2OAc-alpha-L-Rha-(1->2)-alpha-D-Man-(1->2)-alpha-D-Man-(1->3)-alpha-D-Gal-PP-Und [inside] + H+ [outside] => alpha-Abe-(1->3)-2OAc-alpha-L-Rha-(1->2)-alpha-D-Man-(1->2)-alpha-D-Man-(1->3)-alpha-D-Gal-PP-Und [outside] + H+ [inside]
